Pathway figure: KEGG pathway enrichment analysis
Paper: Integrated network pharmacology reveals the mechanism of action of Xianlinggubao prescription for inflammation in osteoarthritis. Jingyi Hou, et al. BMC Complement Med Ther. 2025;25(NA). PMC12108044, F5
Possible Homo sapiens genes, matched automatically to the figure's text: TNF, 100187907, AR

Caption: KEGG pathway enrichment analysis. A Bubble chart of the 10 key signaling pathways related to XLGB in OA; B The NF-κB signaling pathway associated with XLGB treatment in OA
